2,3-dihydroxybenzoyl-[aryl-carrier protein] (cpd43201) in ModelSEED biochemistry

Formed in:
- (2,3-Dihydroxybenzoyl)adenylate + holo-[aryl-carrier protein] <=> AMP + H+ + 2,3-dihydroxybenzoyl-[aryl-carrier protein] (rxn52656)
- ATP + 2,3-Dihydroxybenzoate + holo-[aryl-carrier protein] <=> PPi + AMP + 2,3-dihydroxybenzoyl-[aryl-carrier protein] (rxn55102)